A KEGG ortholog group

## Reactions catalysed
Ubiquinone + NADH + H+ + 4 H+ <=> Ubiquinol + NAD+ + 4 H+ (R11945)
Ubiquinol + Acceptor <=> Ubiquinone + Reduced acceptor (R02166)

## Pathways
Oxidative phosphorylation (map00190)
Metabolic pathways (map01100)

## Modules
NADH:quinone oxidoreductase, prokaryotes (M00144)

## Functional classification
Enzymes > 7. Translocases > 7.1  Catalysing the translocation of protons > 7.1.1  Linked to oxidoreductase reactions > 7.1.1.2  NADH:ubiquinone reductase (H+-translocating)

The ortholog described above: NADH-quinone oxidoreductase subunit A
KEGG ortholog K00330
Symbol: nuoA
EC: 7.1.1.2

## Genes in model organisms
Escherichia coli K-12 MG1655: nuoA
Mycobacterium tuberculosis H37Rv: nuoA
Pseudomonas aeruginosa PAO1: PA1883, nuoA

## Cross-references
COG: COG0838
GO: 0008137
TC: 3.D.1

## References
Bongaerts J et al. Transcriptional regulation of the proton translocating NADH dehydrogenase genes (nuoA-N) of Escherichia coli by electron acceptors, electron donors and gene regulators. Mol Microbiol 16:521-34 (1995) PMID:7565112
Weidner U et al. The gene locus of the proton-translocating NADH: ubiquinone oxidoreductase in Escherichia coli. Organization of the 14 genes and relationship between the derived proteins and subunits of mitochondrial complex I. J Mol Biol 233:109-22 (1993) PMID:7690854
